Reaction: Bacillithiol + Fosfomycin = bacillithiol-fosfomycin
Not balanced or not checked.
Compounds:
- Bacillithiol (MNXM1092621; biggM:bsh)
- Fosfomycin (MNXM1092981; biggM:fos)
- bacillithiol-fosfomycin (MNXM1092982; metacycM:CPD-17277), C16H27N2O14PS, charge -2, SMILES CC(O)C(SC[C@H]([NH3+])C(=O)N[C@H]1[C@@H](O[C@@H](CC(=O)[O-])C(=O)[O-])O[C@H](CO)[C@@H](O)[C@@H]1O)P(=O)([O-])O

The same reaction in each source database:
- BiGG: Fosfomycin-bacillithiol = Bacillithiol + Fosfomycin

Names: Bacillithiol-S-transferase

Source identifiers: BiGG BST
MetaNetX MNXR154919
